Metabolomics and biochemical assays reveal the metabolic responses to hypo-salinity stress and osmoregulatory role of cAMP-PKA pathway in Mercenaria mercenaria
Metabolomics and biochemical assays reveal the metabolic responses to hypo-salinity stress and osmoregulatory role of cAMP-PKA pathway in Mercenaria mercenaria. Cong Zhou, et al. Comput Struct Biotechnol J. 2022;20:4110-4121. PMC9385449, F6

Schematic diagram of M. mercenaria cAMP-PKA pathway involved in osmoregulation. The four boxes in a row below each metabolite or gene represent different groups: S30, S10_8h, S10_1d, and S10_5d. Colors of each box indicate the relative content or expression level of each metabolite or gene. Red indicates a high level, and blue indicates low. (For interpretation of the references to colour in this figure legend, the reader is referred to the web version of this article.)
